MiR-128 reverses the gefitinib resistance of the lung cancer stem cells by inhibiting the c-met/PI3K/AKT pathway
MiR-128 reverses the gefitinib resistance of the lung cancer stem cells by inhibiting the c-met/PI3K/AKT pathway. Jingjin Jiang, et al. Oncotarget. 2016 Nov 8;7(45):73188-73199. PMC5341972, F8

Combination with miR-128 and gefitinib inhibits the PI3K/AKT pathway and induces the cell apoptosis by suppressing the expression of c-met in PC9-CSCs.

Text mining of the figure suggests these Homo sapiens genes: CASP2, CASP1, AKT3, PIK3R3, CASP12, CASP4, AKT1, AKT2, CASP3, CASP9, CASP5, CASP14, CASP8, PIK3R6, CASP10, EGFR, CASP7, PIK3CB, PIK3R5, PIK3R4, CASP6, PIK3CD, PIK3CG, PIK3CA
